Organism: Homo sapiens
Source: Matrisome, subsubclass

Members (44):
- B1AHL2, B1AHM5, B1AHM6, B1AHM7, B1AHM8, B1AHM9, B1AHN3, B8ZZC1, C9J4H7, C9J4J8, C9J8S9, C9JPZ9, C9JQS6, C9JQX7, C9JUM4, E9PI47, E9PKA3, E9PNB8, E9PRQ8, E9PRU1, E9PSC1, EFEMP1, EFEMP2, FBLN1, FBLN2, FBLN5, FBLN7, G3V2P8, G3V329, G3V3Y2, G3V4U0, G3XA98, H0YCB5, H0YCR9, H0YET5, H0YEU0, H7BXL0, H7BZ65, H7C1A3, H7C1M6, HMCN1, Q580Q6, Q5TCP6, Q8IY13

Category: Fibulin